enabled by PBS2 Scer
Organism: Saccharomyces cerevisiae S288C
Type: Gene Ontology causal activity model

Activities:
1. MAP kinase kinase activity, enabled by PBS2 [mutant phenotype: PMID 7624781]
   occurs in: cytoplasm [PMID 9755161]
   part of: p38MAPK cascade (part of cellular hyperosmotic response; input HOG1) [PMID 7624781]

2. MAP kinase kinase activity, enabled by PBS2 [mutant phenotype: PMID 7624781]
   occurs in: cytoplasm [PMID 9755161]
   part of: p38MAPK cascade (part of cellular hyperosmotic response; input HOG1) [PMID 7624781]

Gene products: HOG1, PBS2